Pathway figure: Effects of growth hormone on adipose tissue: old observations, new mechanisms
Paper: The effects of growth hormone on adipose tissue: old observations, new mechanisms. John J. Kopchick, et al. Nat Rev Endocrinol. ;16(3):135-146. PMC7180987, F1
Possible Homo sapiens genes, matched automatically to the figure's text: GHR, JAK2, G0S2, TG, PLIN1

Caption: GH-induced signaling activates the MEK–ERK pathway, which causes phosphorylation of PPARγ at Ser273. This event results in PPARγ inactivation and FSP27 downregulation. The decrease in FSP27 expression leads to increased lipolysis and higher circulatory free fatty acids (FFAs), a hallmark of insulin resistance and type 2 diabetes mellitus. PPARγ-regulated FSP27 feeds-back to stabilize PPARγ in the nucleus. Parallel to the above pathway, GH binding to its receptors also activates STAT5, which is a positive regulator of PPARγ, but the MEK–ERK activation pathway predominates to inactivate PPARγ. In addition, GH induces lipolysis by activating HSL and by increasing the de novo expression of HSL mRNA via the activation of PKC and ERK. Adrenergic signaling via adrenergic receptors (ARs) has a parallel role in the stimulation of lipolysis via activating the lipolytic cascade involving the lipases ATGL, HSL and MGL. Finally, insulin signalling via insulin receptors (IRs) inhibits lipolysis by suppressing GH-induced PKC and ERK activity as well as the adrenergic pathway.
